Curated chemical-gene interactions, Comparative Toxicogenomics Database
Organism: organism not stated

The compound results in decreased activity of protein:
- PREP (PMID 10923840)

Compound: tokaku-joki-to (MeSH C112001)
